MNXR205022: reaction in the MetaNetX namespace

Reaction: all-cis-7,10,13-hexadecatrienoic acid + CoA = 7,10,13-hexadecatrienoylcoa + H2O
Mass and charge balanced.
Compounds:
- all-cis-7,10,13-hexadecatrienoic acid (MNXM1107230; chebi:22340), C16H26O2, charge 0, SMILES CC/C=C\C/C=C\C/C=C\CCCCCC(=O)O
- CoA (MNXM727276; chebi:57287), C21H32N7O16P3S, charge -4, SMILES CC(C)(COP(=O)([O-])OP(=O)([O-])OC[C@H]1O[C@@H](N2C=NC3=C2N=CN=C3N)[C@H](O)[C@@H]1OP(=O)([O-])[O-])[C@@H](O)C(=O)NCCC(=O)NCCS
- 7,10,13-hexadecatrienoylcoa (MNXM1560620; vmhM:hexdtrcoa), C37H56N7O17P3S, charge -4, SMILES CC/C=C/C/C=C/C/C=C/CCCCCC(=O)SCCN=C([O-])CCN=C([O-])[C@@H](O)C(C)(C)COP(=O)(O)OP(=O)(O)OC[C@@H]1O[C@H](N2C=NC3=C(N)N=CN=C32)[C@@H](O)[C@H]1OP(=O)([O-])[O-]
- H2O (WATER; mnx:WATER), H2O, charge 0, SMILES [H]O[H]

The same reaction in each source database:
- VMH HEXDTRm: Water + 7,10,13-hexadecatrienoylcoa => h + Coenzyme A + (Z,Z,Z)-7,10,13-Hexadecatrienoic Acid
